Organism: Homo sapiens
Source: CollecTRI
Content: signed transcription factor to target gene interactions collected from curated and text-mined resources

Activated targets (1):
- KISS1 (KiSS-1 metastasis suppressor): TRRUST; PMID 12543799

Targets with no sign in the literature, counted as activated by default (1):
- TXNIP (thioredoxin interacting protein): TRRUST; PMID 12543799

Transcription factor: MED23 (mediator complex subunit 23)
